Increase, Follicular atresia leads to Decrease, Oogenesis
Key event relationship 1597, AOP-Wiki
Upstream event: Increase, Follicular atresia
Downstream event: Decrease, Oogenesis

Part of:
- Deposition of energy leading to population decline via DNA strand breaks and follicular atresia (AOP 216)
- Deposition of energy leading to population decline via DNA oxidation and follicular atresia (AOP 299)